# (+)-germacrene D synthase
EC 4.2.3.77
Class: Lyases > Carbon-oxygen lyases > Acting on phosphates
Systematic name: (2E,6E)-farnesyl-diphosphate diphosphate-lyase [(+)-germacrene-D-forming]

## Reaction
- (2E,6E)-farnesyl diphosphate = (+)-germacrene D + diphosphate

## Reactions in KEGG
- trans,trans-Farnesyl diphosphate <=> (+)-Germacrene D + Diphosphate (R09558)

## Substrates
- (2E,6E)-farnesyl diphosphate

## Products
- (+)-germacrene D; diphosphate

## Comment
- Requires Mg2+, Mn2+, Ni2+ or Co2+. The formation of (+)-germacrene D involves a 1,2-hydride shift whereas for (-)-germacrene D there is a 1,3-hydride shift (see EC 4.2.3.75).

## Orthologs
- (+)-germacrene D synthase (K22057)

## History
- EC 4.2.3.77 created 2011

## References
- Picaud S et al. Cloning, expression, purification and characterization of recombinant (+)-germacrene D synthase from Zingiber officinale. Arch Biochem Biophys 452:17-28 (2006) PMID:16839518
